Mthfd2 (MGI:MGI:1338850)
Organism: Mus musculus
Type: Gene Ontology causal activity model

Other statements:
- Mthfd2 (located in mitochondrion (part of brain)) [high throughput direct assay: PMID 14651853]
- Mthfd2 (located in mitochondrion (part of liver)) [high throughput direct assay: PMID 14651853]
- Mthfd2 (located in mitochondrion (part of metanephros)) [high throughput direct assay: PMID 14651853]
- Mthfd2 (located in mitochondrion) [high throughput direct assay: PMID 18614015]